G-alpha (s) (guanine nucleotide binding proteins  S subtype)
Signalling relations curated in SPIKE. Organism: Homo sapiens.

Family with members: GNAL, GNAS